Organism: Haemophilus influenzae (strain ATCC 51907 / DSM 11121 / KW20 / Rd)

Sub-pathway: isopentenyl diphosphate from 1-deoxy-D-xylulose 5-phosphate
Step 1 of 6: 1-deoxy-D-xylulose 5-phosphate reductoisomerase, gene dxr (HI_0807), UniProt P44055, EC 1.1.1.267
  1-deoxy-D-xylulose 5-phosphate + NADPH + H(+) => 2-C-methyl-D-erythritol 4-phosphate + NADP(+) [RHEA:13717]
  Cofactors: Mg(2+), Mn(2+)
  Evidence for the pathway: by sequence model
Step 2 of 6: 2-C-methyl-D-erythritol 4-phosphate cytidylyltransferase, gene ispD (HI_0672), UniProt O05029, EC 2.7.7.60
  2-C-methyl-D-erythritol 4-phosphate + CTP + H(+) = 4-CDP-2-C-methyl-D-erythritol + diphosphate [RHEA:13429]
Step 3 of 6: 4-diphosphocytidyl-2-C-methyl-D-erythritol kinase, gene ispE (HI_1608), UniProt P45271, EC 2.7.1.148
  4-CDP-2-C-methyl-D-erythritol + ATP = 4-CDP-2-C-methyl-D-erythritol 2-phosphate + ADP + H(+) [RHEA:18437]
  Function: Catalyzes the phosphorylation of the position 2 hydroxy group of 4-diphosphocytidyl-2C-methyl-D-erythritol.
  Evidence for the pathway: by sequence model
Step 4 of 6: 2-C-methyl-D-erythritol 2,4-cyclodiphosphate synthase, gene ispF (HI_0671), UniProt P44815, EC 4.6.1.12
  4-CDP-2-C-methyl-D-erythritol 2-phosphate = 2-C-methyl-D-erythritol 2,4-cyclic diphosphate + CMP [RHEA:23864]
  Cofactors: a divalent metal cation
  Evidence for the pathway: by sequence model
Step 5 of 6: 4-hydroxy-3-methylbut-2-en-1-yl diphosphate synthase (flavodoxin), gene ispG (HI_0368), UniProt P44667, EC 1.17.7.3
  (2E)-4-hydroxy-3-methylbut-2-enyl diphosphate + oxidized [flavodoxin] + H2O + 2 H(+) = 2-C-methyl-D-erythritol 2,4-cyclic diphosphate + reduced [flavodoxin] [RHEA:43604]
  Cofactors: [4Fe-4S] cluster
  Evidence for the pathway: by sequence model
Step 6 of 6: 4-hydroxy-3-methylbut-2-enyl diphosphate reductase, gene ispH (HI_1007), UniProt P44976, EC 1.17.7.4
  isopentenyl diphosphate + 2 oxidized [2Fe-2S]-[ferredoxin] + H2O = (2E)-4-hydroxy-3-methylbut-2-enyl diphosphate + 2 reduced [2Fe-2S]-[ferredoxin] + 2 H(+) [RHEA:24488]
  dimethylallyl diphosphate + 2 oxidized [2Fe-2S]-[ferredoxin] + H2O = (2E)-4-hydroxy-3-methylbut-2-enyl diphosphate + 2 reduced [2Fe-2S]-[ferredoxin] + 2 H(+) [RHEA:24825]
  Cofactors: [4Fe-4S] cluster
  Function: Catalyzes the conversion of 1-hydroxy-2-methyl-2-(E)-butenyl 4-diphosphate (HMBPP) into a mixture of isopentenyl diphosphate (IPP) and dimethylallyl diphosphate (DMAPP). Acts in the terminal step of the DOXP/MEP pathway for isoprenoid precursor biosynthesis.
  Evidence for the pathway: by sequence model

Pathway: isopentenyl diphosphate biosynthesis via DXP pathway (isoprenoid biosynthesis) in Haemophilus influenzae (strain ATCC 51907 / DSM 11121 / KW20 / Rd).
